1700025G04Rik: innate immunity interactions
Curated in InnateDB. Organism: Mus musculus.

Tal1 interacts with 1700025G04Rik (physical association; 1700025G04Rik dna). chromatin immunoprecipitation assay, hematopoietic progenitor cell, hematopoietic cell line, PMID 19346495